Curated chemical-gene interactions, Comparative Toxicogenomics Database (part 1 of 6)
Organism: Rattus norvegicus

The compound results in increased methylation of promoter:
- A2m, Abcc2, Acrbp, Ado, Ap1m2, Asl, Baalc, Btbd3, Cacnb2, Cacybp, Capns2, Ccr10, Cd52, Cfi, Chad, Cltrn, Cntnap1, Creb3l4, Ddah2, Deup1, Dnase2b, Uox, Dnttip1, Dsc2, Dsc3, Fam229b, Fbxo6, Grk3, Gucy2c, Habp2, Hoxc5, Hyal3, Igsf9, Ip6k1, Katnb1, Kcnk2, Krt25, Krt8, Krt83, Lrrc15, Lrrc18, Mir615, Myh9, Nfia, Or56b6, Or7r1, Osbpl6, Oxgr1, Pcdha13, Phactr1, Pik3c2g, Pik3r1, Prkar1a, Prkg2, Prrc1, Prrc2a, Psma6-ps1, Rcan3, Rhoxl, Rnf186, Rsph1, Runx3, Scel, Slc16a7, Slc26a1, Slc8a1, Spmap2l, Stat5b, Stk16, Tarbp2, Tat, Tnpo3, Tob1, Tpd52, Tube1, Tymp, Ugt1a1, Uts2, Wiz (PMID 27415467)

The compound results in increased expression of mRNA:
- Alox12e, Bhlhe22, Bmerb1, Brinp3, Capn8, Ccl28, Cd5, Celf4, Cfc1, Chgb, Chrna3, Cldn10, Cmpk2, Crh, Cxcr2, Elavl2, Entpd3, Galnt13, Gjb6, Helz2, Igfbp3, Itga4, Jph3, Lin7a, Lix1, Lrrtm1, Mmp16, Mnda, Nxpe5l3, Pkib, Pnma8b, Raet1l, Rps4x-ps1, Sh2d2a, Sirpal1, Slc7a3, Slitrk5, Stmn2, Tub (PMID 32741896)
- Casp1, Ccl2, Cd4, Ets1, Il18, Nlrp3, Tnf, Txnip (PMID 39368565)
- Bax, Bcl2, Casp8, Casp9, Fas, Faslg, Tp53 (PMID 24316378)
- Chst14, Paqr4, Pitx3, Sox2, Wnt10b (PMID 27415467)
- Abcb1a, Abcc4, Abcc5 (PMID 23707492)
- Esr2, Pcna, Pttg1 (PMID 27830003)
- Gabbr1, Grin2b, Grin2c (PMID 21277884)
- Arnt2 (PMID 12859947)
- Esr1 (PMID 15716488)
- Grn (PMID 11137762)
- Hspa8 (PMID 9990085)
- Htr2a (PMID 17398000)
- Ocln (PMID 19433574)
- Pgr (PMID 19574278)

The compound results in decreased expression of mRNA:
- Adm2, Apba2, Apoc3, Aqp2, Best4, Bmp7, Btg4, Cyp2c22, Dcaf12l1, Defb37, Defb39, Degs2, Egf, Elmod1, Erich5, Fcgbpl1, Gpc5, Havcr1, Inhbb, Lamb1, Ldlrad2, Lipg, Nsmf, Nuggc, Ppp4r4, RGD1559536, Rwdd2a, Serpina1f, Slc31a1, Slc37a2, Slc39a10, Slc39a2, Slc7a5, Snx31, Spag11a, Sptlc3, Svs6, Tuba8, Zcchc12, Zfp42 (PMID 32741896)
- Abcb1a, Abcb1b, Abcg2 (PMID 23707492)
- Bdnf, Kiss1r (PMID 21277884)
- Gpx1, Sod1 (PMID 24316378)
- Grin2b, Igf1 (PMID 21190954)
- Esr2 (PMID 24352099)
- Hmgb1 (PMID 39368565)
- Kiss1 (PMID 19106226)
- Lhb (PMID 16614383)
- Mstn (PMID 18845635)
- Slc6a1 (PMID 15664431)
- Tpd52 (PMID 27415467)

The compound results in decreased methylation of promoter:
- Adgrb2, Arf6, Batf, Chst14, Coasy, Dlx4, Faim2, Gpx7, Hspa2, Ltbp2, Marchf10, Necab2, Nrtn, Osr2, Paqr4, Pax9, Phpt1, Pitx3, Ptx3, Rbpjl, Rgs20, Sec14l2, Sirt4, Slc2a3, Sox2, Tacstd2, Tbx4, Trim2, Tubb2b, Wnt10b (PMID 27415467)

The compound results in increased expression of protein:
- Bax, Bcl2, Bid, Fas, Faslg, Tp53 (PMID 24316378)
- Esr1, Pcna, Pttg1 (PMID 27830003)
- Abcc4, Abcc5 (PMID 23707492)
- Htr2a, Slc6a4 (PMID 17398000)
- Arnt2 (PMID 12859947)
- Cnga1 (PMID 22759964)
- Egfr (PMID 15778002)
- Ets1 (PMID 39368565)
- Il1b (PMID 32967526)
- Ocln (PMID 19433574)
- Pgr (PMID 15456929)
- Tshb (PMID 16570238)

The compound results in decreased expression of protein:
- Cyp17a1, Cyp1b1, Cyp2a1, Ephx1, Por (PMID 24752506)
- Abcc1, Abcc4, Abcg2 (PMID 23707492)
- Cat, Sod1 (PMID 24316378)
- Esr1 (PMID 15778002)
- Fos (PMID 21190954)
- Kiss1 (PMID 19442818)

The compound affects the expression of mRNA:
- Ar, Clu, Esr1, Igf1, Odc1, Scgb2a1 (PMID 15925091)
- Bcl2l1 (PMID 15664431)
- Esr2 (PMID 19350480)

The compound results in decreased phosphorylation of protein:
- Map2k1, Map2k2, Mapk1, Mapk3, Raf1 (PMID 15778002)

The compound results in increased cleavage of protein:
- Casp1 (PMID 39368565)
- Parp1 (PMID 24316378)

The compound results in decreased expression of:
- Esr1, Esr2 (PMID 15375486)

The compound results in decreased secretion of protein:
- Fshb (PMID 24316378)
- Lhb (PMID 16614383)

The compound results in increased phosphorylation of protein:
- Grin1, Grin2b (PMID 21763338)

The compound results in increased secretion of protein:
- Lhb, Prl (PMID 10696778)

The compound affects the expression of protein:
- Abcc5 (PMID 23707492)

The compound results in increased methylation of exon:
- Esr1 (PMID 22016562)

The compound results in increased methylation of intron:
- Esr1 (PMID 22016562)

The compound results in decreased methylation of gene:
- Nkain3 (PMID 35026373)

The compound results in increased expression of protein alternative form:
- Pgr (PMID 15778002)

Interactions in context:
- [the compound co-treated with [Testosterone co-treated with Estradiol]] results in increased expression of A2M mRNA (PMID 32741896)
- [the compound co-treated with [Testosterone co-treated with Estradiol]] results in decreased expression of AADACL3 mRNA (PMID 32741896)
- Fulvestrant inhibits the reaction [the compound results in increased expression of ABCB1A mRNA] (PMID 23707492)
- [the compound co-treated with [Testosterone co-treated with Estradiol]] results in increased expression of ABCB1B mRNA (PMID 32741896)
- Fulvestrant inhibits the reaction [the compound results in decreased expression of ABCB1B mRNA] (PMID 23707492)
- Fulvestrant inhibits the reaction [the compound results in increased expression of ABCC4 mRNA] (PMID 23707492)
- [the compound co-treated with [Testosterone co-treated with Estradiol]] results in increased expression of ABCC5 mRNA (PMID 32741896)
- [the compound co-treated with [Testosterone co-treated with Estradiol]] results in increased expression of ABCC8 mRNA (PMID 32741896)
- [the compound co-treated with [Testosterone co-treated with Estradiol]] results in increased expression of ABCC9 mRNA (PMID 32741896)
- [the compound co-treated with [Testosterone co-treated with Estradiol]] results in increased expression of ABCG3L3 mRNA (PMID 32741896)
- [the compound co-treated with [Testosterone co-treated with Estradiol]] results in increased expression of ABI3BP mRNA (PMID 32741896)
- [the compound co-treated with [Testosterone co-treated with Estradiol]] results in increased expression of ACAP1 mRNA (PMID 32741896)
- [the compound co-treated with [Testosterone co-treated with Estradiol]] results in decreased expression of ACE2 mRNA (PMID 32741896)
- [the compound co-treated with [Testosterone co-treated with Estradiol]] results in increased expression of ACOD1 mRNA (PMID 32741896)
- [the compound co-treated with [Testosterone co-treated with Estradiol]] results in decreased expression of ACOT1 mRNA (PMID 32741896)
- [the compound co-treated with [Testosterone co-treated with Estradiol]] results in decreased expression of ACSL4 mRNA (PMID 32741896)
- the compound promotes the reaction [Thioacetamide results in increased expression of ACTA2 mRNA] (PMID 15716488)
- [the compound co-treated with [Testosterone co-treated with Estradiol]] results in decreased expression of ADAL mRNA (PMID 32741896)
- [the compound co-treated with [Testosterone co-treated with Estradiol]] results in increased expression of ADAMTS12 mRNA (PMID 32741896)
- [the compound co-treated with [Testosterone co-treated with Estradiol]] results in increased expression of ADAMTS14 mRNA (PMID 32741896)
- [the compound co-treated with [Testosterone co-treated with Estradiol]] results in increased expression of ADAMTS15 mRNA (PMID 32741896)
- [the compound co-treated with [Testosterone co-treated with Estradiol]] results in increased expression of ADAMTS2 mRNA (PMID 32741896)
- [the compound co-treated with [Testosterone co-treated with Estradiol]] results in increased expression of ADAMTS4 mRNA (PMID 32741896)
- [the compound co-treated with [Testosterone co-treated with Estradiol]] results in increased expression of ADAMTS5 mRNA (PMID 32741896)
- [the compound co-treated with [Testosterone co-treated with Estradiol]] results in increased expression of ADAMTS6 mRNA (PMID 32741896)
- [the compound co-treated with [Testosterone co-treated with Estradiol]] results in increased expression of ADAP2 mRNA (PMID 32741896)
- [the compound co-treated with [Testosterone co-treated with Estradiol]] results in increased expression of ADAR mRNA (PMID 32741896)
- [the compound co-treated with [Testosterone co-treated with Estradiol]] results in increased expression of ADCY4 mRNA (PMID 32741896)
- [the compound co-treated with [Testosterone co-treated with Estradiol]] results in increased expression of ADCY7 mRNA (PMID 32741896)
- [the compound co-treated with [Testosterone co-treated with Estradiol]] results in increased expression of ADGRE1 mRNA (PMID 32741896)
- [the compound co-treated with [Testosterone co-treated with Estradiol]] results in increased expression of ADGRE4 mRNA (PMID 32741896)
- [the compound co-treated with [Testosterone co-treated with Estradiol]] results in increased expression of ADGRG5 mRNA (PMID 32741896)
- [the compound co-treated with [Testosterone co-treated with Estradiol]] results in increased expression of ADGRG7 mRNA (PMID 32741896)
- [the compound co-treated with [Testosterone co-treated with Estradiol]] results in increased expression of AGAP2 mRNA (PMID 32741896)
- [the compound co-treated with [Testosterone co-treated with Estradiol]] results in increased expression of AIF1 mRNA (PMID 32741896)
- [the compound co-treated with [Testosterone co-treated with Estradiol]] results in increased expression of AIM2 mRNA (PMID 32741896)
- [the compound co-treated with [Testosterone co-treated with Estradiol]] results in increased expression of AKR1B8 mRNA (PMID 32741896)
- [the compound co-treated with [Testosterone co-treated with Estradiol]] results in increased expression of AKR1CL mRNA (PMID 32741896)
- [the compound co-treated with [Testosterone co-treated with Estradiol]] results in increased expression of ALDH1A3 mRNA (PMID 32741896)
- [the compound co-treated with [Testosterone co-treated with Estradiol]] results in decreased expression of ALDH4A1 mRNA (PMID 32741896)
- [the compound co-treated with [Testosterone co-treated with Estradiol]] results in decreased expression of ALDOB mRNA (PMID 32741896)
- [the compound co-treated with [Testosterone co-treated with Estradiol]] results in increased expression of ALOX5 mRNA (PMID 32741896)
- [the compound co-treated with [Testosterone co-treated with Estradiol]] results in increased expression of ALOX5AP mRNA (PMID 32741896)
- [the compound co-treated with [Testosterone co-treated with Estradiol]] results in decreased expression of AMY2A3 mRNA (PMID 32741896)
- [the compound co-treated with [Testosterone co-treated with Estradiol]] results in increased expression of AMZ1 mRNA (PMID 32741896)
- [the compound co-treated with [Testosterone co-treated with Estradiol]] results in decreased expression of ANGPTL1 mRNA (PMID 32741896)
- [the compound co-treated with [Testosterone co-treated with Estradiol]] results in increased expression of ANKK1 mRNA (PMID 32741896)
- [the compound co-treated with [Testosterone co-treated with Estradiol]] results in increased expression of ANKRD66 mRNA (PMID 32741896)
- [the compound co-treated with [Testosterone co-treated with Estradiol]] results in increased expression of ANXA13 mRNA (PMID 32741896)
- [the compound co-treated with [Testosterone co-treated with Estradiol]] results in increased expression of AOAH mRNA (PMID 32741896)
- [the compound co-treated with [Testosterone co-treated with Estradiol]] results in increased expression of AP1S2 mRNA (PMID 32741896)
- [the compound co-treated with [Testosterone co-treated with Estradiol]] results in increased expression of APOBEC1 mRNA (PMID 32741896)
- [the compound co-treated with [Testosterone co-treated with Estradiol]] results in increased expression of APOBR mRNA (PMID 32741896)
- [the compound co-treated with [Testosterone co-treated with Estradiol]] results in increased expression of APOD mRNA (PMID 32741896)
- [the compound co-treated with [Testosterone co-treated with Estradiol]] results in increased expression of APOL7B mRNA (PMID 32741896)
- [the compound co-treated with [Testosterone co-treated with Estradiol]] results in increased expression of APOL7B-PS1 mRNA (PMID 32741896)
- [the compound co-treated with [Testosterone co-treated with Estradiol]] results in increased expression of APOL9A mRNA (PMID 32741896)
- [the compound co-treated with [Testosterone co-treated with Estradiol]] results in increased expression of AQP3 mRNA (PMID 32741896)
- Flutamide inhibits the reaction [the compound results in increased expression of AR mRNA] (PMID 15925091)
- [the compound co-treated with [Testosterone co-treated with Estradiol]] results in increased expression of ARHGAP15 mRNA (PMID 32741896)
- [the compound co-treated with [Testosterone co-treated with Estradiol]] results in increased expression of ARHGAP4 mRNA (PMID 32741896)
- [the compound co-treated with [Testosterone co-treated with Estradiol]] results in increased expression of ARHGAP9 mRNA (PMID 32741896)
- [the compound co-treated with [Testosterone co-treated with Estradiol]] results in increased expression of ARHGEF2 mRNA (PMID 32741896)
- [the compound co-treated with [Testosterone co-treated with Estradiol]] results in increased expression of ARL5C mRNA (PMID 32741896)
- [the compound co-treated with [Testosterone co-treated with Estradiol]] results in decreased expression of AS3MT mRNA (PMID 32741896)
- [the compound co-treated with [Testosterone co-treated with Estradiol]] results in increased expression of ASPG mRNA (PMID 32741896)
- [the compound co-treated with [Testosterone co-treated with Estradiol]] results in increased expression of ASS1 mRNA (PMID 32741896)
- [the compound co-treated with [Testosterone co-treated with Estradiol]] results in decreased expression of ATP12A mRNA (PMID 32741896)
- [the compound co-treated with [Testosterone co-treated with Estradiol]] results in decreased expression of ATP13A5 mRNA (PMID 32741896)
- the compound results in increased expression of and results in increased activity of ATP1A1 protein (PMID 22759964)
- [the compound co-treated with [Testosterone co-treated with Estradiol]] results in decreased expression of ATP8A2 mRNA (PMID 32741896)
- [the compound co-treated with [Testosterone co-treated with Estradiol]] results in increased expression of ATP8B4 mRNA (PMID 32741896)
- [the compound co-treated with [Testosterone co-treated with Estradiol]] results in increased expression of B430306N03RIKL mRNA (PMID 32741896)
- [the compound co-treated with [Testosterone co-treated with Estradiol]] results in increased expression of BARD1 mRNA (PMID 32741896)
- [the compound co-treated with [Testosterone co-treated with Estradiol]] results in increased expression of BATF3 mRNA (PMID 32741896)
- Quercetin inhibits the reaction [the compound results in increased expression of BAX mRNA] (PMID 24316378)
- Quercetin inhibits the reaction [the compound results in increased expression of BAX protein] (PMID 24316378)
- Quercetin inhibits the reaction [the compound results in increased expression of BCL2 mRNA] (PMID 24316378)
- Quercetin inhibits the reaction [the compound results in increased expression of BCL2 protein] (PMID 24316378)
- [the compound co-treated with [Testosterone co-treated with Estradiol]] results in increased expression of BCL3 mRNA (PMID 32741896)
- [the compound co-treated with [Testosterone co-treated with Estradiol]] results in decreased expression of BEX4 mRNA (PMID 32741896)
- Quercetin inhibits the reaction [the compound results in increased expression of BID protein] (PMID 24316378)
- [the compound co-treated with [Testosterone co-treated with Estradiol]] results in increased expression of BIRC3 mRNA (PMID 32741896)
- [the compound co-treated with [Testosterone co-treated with Estradiol]] results in decreased expression of BMP7 mRNA (PMID 32741896)
- [the compound co-treated with [Testosterone co-treated with Estradiol]] results in increased expression of BMPER mRNA (PMID 32741896)
- [the compound co-treated with [Testosterone co-treated with Estradiol]] results in increased expression of BRINP3 mRNA (PMID 32741896)
- [the compound co-treated with [Testosterone co-treated with Estradiol]] results in increased expression of BST1 mRNA (PMID 32741896)
- [the compound co-treated with [Testosterone co-treated with Estradiol]] results in increased expression of BTK mRNA (PMID 32741896)
- [the compound co-treated with [Testosterone co-treated with Estradiol]] results in increased expression of BTLA mRNA (PMID 32741896)
- [the compound co-treated with [Testosterone co-treated with Estradiol]] results in decreased expression of BTN2A2 mRNA (PMID 32741896)
- [the compound co-treated with [Testosterone co-treated with Estradiol]] results in increased expression of BTNL9 mRNA (PMID 32741896)
- [the compound co-treated with [Testosterone co-treated with Estradiol]] results in increased expression of BUB1B mRNA (PMID 32741896)
- [the compound co-treated with [Testosterone co-treated with Estradiol]] results in increased expression of C1QA mRNA (PMID 32741896)
- [the compound co-treated with [Testosterone co-treated with Estradiol]] results in increased expression of C1QB mRNA (PMID 32741896)
- [the compound co-treated with [Testosterone co-treated with Estradiol]] results in increased expression of C1QC mRNA (PMID 32741896)
- [the compound co-treated with [Testosterone co-treated with Estradiol]] results in increased expression of C1R mRNA (PMID 32741896)
- [the compound co-treated with [Testosterone co-treated with Estradiol]] results in increased expression of C1S mRNA (PMID 32741896)
- [the compound co-treated with [Testosterone co-treated with Estradiol]] results in increased expression of C1S-PS1 mRNA (PMID 32741896)
- [the compound co-treated with [Testosterone co-treated with Estradiol]] results in increased expression of C2 mRNA (PMID 32741896)
- [the compound co-treated with [Testosterone co-treated with Estradiol]] results in increased expression of C3 mRNA (PMID 32741896)
- [the compound co-treated with [Testosterone co-treated with Estradiol]] results in increased expression of C3AR1 mRNA (PMID 32741896)
- [the compound co-treated with [Testosterone co-treated with Estradiol]] results in increased expression of C4A mRNA (PMID 32741896)
- [the compound co-treated with [Testosterone co-treated with Estradiol]] results in increased expression of C4B mRNA (PMID 32741896)
- [the compound co-treated with [Testosterone co-treated with Estradiol]] results in increased expression of C5AR2 mRNA (PMID 32741896)
- [the compound co-treated with [Testosterone co-treated with Estradiol]] results in increased expression of C6 mRNA (PMID 32741896)
- [the compound co-treated with [Testosterone co-treated with Estradiol]] results in increased expression of C7 mRNA (PMID 32741896)
- [the compound co-treated with [Testosterone co-treated with Estradiol]] results in decreased expression of CABP4 mRNA (PMID 32741896)
- [the compound co-treated with [Testosterone co-treated with Estradiol]] results in increased expression of CACNG6 mRNA (PMID 32741896)
- [the compound co-treated with [Testosterone co-treated with Estradiol]] results in increased expression of CAMP mRNA (PMID 32741896)
- [the compound co-treated with [Testosterone co-treated with Estradiol]] results in increased expression of CAR4 mRNA (PMID 32741896)
- [the compound co-treated with [Testosterone co-treated with Estradiol]] results in increased expression of CARD11 mRNA (PMID 32741896)
- [the compound co-treated with [Testosterone co-treated with Estradiol]] results in increased expression of CARD14 mRNA (PMID 32741896)
- [Dietary Fats co-treated with the compound] results in increased cleavage of CASP1 protein (PMID 39368565)
- [Dietary Fats co-treated with the compound] results in increased expression of CASP1 mRNA (PMID 39368565)
- [the compound co-treated with [Testosterone co-treated with Estradiol]] results in increased expression of CASP1 mRNA (PMID 32741896)
- [the compound co-treated with [Testosterone co-treated with Estradiol]] results in increased expression of CASP12 mRNA (PMID 32741896)
- the compound results in increased expression of and results in increased activity of CASP3 protein (PMID 24316378)
- Quercetin inhibits the reaction [the compound results in increased expression of and results in increased activity of CASP3 protein] (PMID 24316378)
- the compound results in increased expression of and results in increased activity of CASP8 protein (PMID 24316378)
- Quercetin inhibits the reaction [the compound results in increased expression of and results in increased activity of CASP8 protein] (PMID 24316378)
- Quercetin inhibits the reaction [the compound results in increased expression of CASP8 mRNA] (PMID 24316378)
- the compound results in increased expression of and results in increased activity of CASP9 protein (PMID 24316378)
- Quercetin inhibits the reaction [the compound results in increased expression of and results in increased activity of CASP9 protein] (PMID 24316378)
- Quercetin inhibits the reaction [the compound results in increased expression of CASP9 mRNA] (PMID 24316378)
- [the compound co-treated with [Testosterone co-treated with Estradiol]] results in increased expression of CASS4 mRNA (PMID 32741896)
- Quercetin inhibits the reaction [the compound results in decreased expression of CAT protein] (PMID 24316378)
- [the compound co-treated with [Testosterone co-treated with Estradiol]] results in decreased expression of CCDC162 mRNA (PMID 32741896)
- [the compound co-treated with [Testosterone co-treated with Estradiol]] results in increased expression of CCDC170 mRNA (PMID 32741896)
- [the compound co-treated with [Testosterone co-treated with Estradiol]] results in increased expression of CCDC80 mRNA (PMID 32741896)
- [the compound co-treated with [Testosterone co-treated with Estradiol]] results in increased expression of CCDC82 mRNA (PMID 32741896)
- [the compound co-treated with [Testosterone co-treated with Estradiol]] results in increased expression of CCL11 mRNA (PMID 32741896)
- [the compound co-treated with [Testosterone co-treated with Estradiol]] results in increased expression of CCL12 mRNA (PMID 32741896)
- [the compound co-treated with [Testosterone co-treated with Estradiol]] results in increased expression of CCL19 mRNA (PMID 32741896)
- [Dietary Fats co-treated with the compound] results in increased expression of CCL2 mRNA (PMID 39368565)
- Dietary Fats inhibits the reaction [the compound results in increased expression of CCL2 mRNA] (PMID 39368565)
- [the compound co-treated with [Testosterone co-treated with Estradiol]] results in increased expression of CCL2 mRNA (PMID 32741896)
- [the compound co-treated with [Testosterone co-treated with Estradiol]] results in increased expression of CCL28 mRNA (PMID 32741896)
- [the compound co-treated with [Testosterone co-treated with Estradiol]] results in increased expression of CCL3 mRNA (PMID 32741896)
- [the compound co-treated with [Testosterone co-treated with Estradiol]] results in increased expression of CCL4 mRNA (PMID 32741896)
- [the compound co-treated with [Testosterone co-treated with Estradiol]] results in increased expression of CCL5 mRNA (PMID 32741896)
- [the compound co-treated with [Testosterone co-treated with Estradiol]] results in increased expression of CCL6 mRNA (PMID 32741896)
- [the compound co-treated with [Testosterone co-treated with Estradiol]] results in increased expression of CCL7 mRNA (PMID 32741896)
- [the compound co-treated with [Testosterone co-treated with Estradiol]] results in increased expression of CCN2 mRNA (PMID 32741896)
- [the compound co-treated with [Testosterone co-treated with Estradiol]] results in increased expression of CCNA2 mRNA (PMID 32741896)
- [the compound co-treated with [Testosterone co-treated with Estradiol]] results in increased expression of CCNB1 mRNA (PMID 32741896)
- [the compound co-treated with [Testosterone co-treated with Estradiol]] results in increased expression of CCNB2 mRNA (PMID 32741896)
- [the compound co-treated with [Testosterone co-treated with Estradiol]] results in increased expression of CCR3 mRNA (PMID 32741896)
- [the compound co-treated with [Testosterone co-treated with Estradiol]] results in increased expression of CCR5 mRNA (PMID 32741896)
- [the compound co-treated with [Testosterone co-treated with Estradiol]] results in increased expression of CCR6 mRNA (PMID 32741896)
- [the compound co-treated with [Testosterone co-treated with Estradiol]] results in increased expression of CCRL2 mRNA (PMID 32741896)
- [the compound co-treated with [Testosterone co-treated with Estradiol]] results in increased expression of CD163 mRNA (PMID 32741896)
- [the compound co-treated with [Testosterone co-treated with Estradiol]] results in increased expression of CD177 mRNA (PMID 32741896)
- [the compound co-treated with [Testosterone co-treated with Estradiol]] results in increased expression of CD19 mRNA (PMID 32741896)
- [the compound co-treated with [Testosterone co-treated with Estradiol]] results in increased expression of CD200R1 mRNA (PMID 32741896)
- [the compound co-treated with [Testosterone co-treated with Estradiol]] results in increased expression of CD22 mRNA (PMID 32741896)
- [the compound co-treated with [Testosterone co-treated with Estradiol]] results in increased expression of CD226 mRNA (PMID 32741896)
- [the compound co-treated with [Testosterone co-treated with Estradiol]] results in increased expression of CD274 mRNA (PMID 32741896)

Compound: estradiol 3-benzoate (MeSH C074283)
